Glycan: Monofucosyllacto-N-hexaose-III
KEGG glycan G00680
Also called: MFLNH-III; (Gal)3 (Glc)1 (GlcNAc)2 (LFuc)1

## Properties
Mass: 1219.1
Composition: (Gal)3 (Glc)1 (GlcNAc)2 (LFuc)1

## Cross-references
CCSD
:
1360
4990
6734
14895
16790
21019
21155
21604
29228
29243
GlyTouCan:
G58399HX
JCGGDB:
JCGG-STR008225

## References
Chaturvedi P et al. Fucosylated human milk oligosaccharides vary between individuals and over the course of lactation. Glycobiology 11:365-72 (2001) PMID:11425797
